# Abi1-Wasl complex

Organism: Mus musculus
Source: CORUM
Purification: coimmunoprecipitation
Reference: PMID 16155590

Subunits (2):
- Abi1 (abl interactor 1): Abl interactor 1
- Wasl (WASP like actin nucleation promoting factor): Neural Wiskott-Aldrich syndrome protein

Functions: actin cytoskeleton organization
